Automatic matches of the figure's words to Homo sapiens gene names (unchecked): C2, C5, C4A, MASP1, MASP2, C9

Caption: Mechanisms of activation of the complement system by Bothrops venoms. Bothrops venoms activate the complement system via classical pathways, some also via lectins or the alternative pathway. All Bothrops venoms cleave C3 and C4, resulting in the synthesis of anaphylotoxins C3a, C4a, and C5a, and the terminal complement complex causing activation of chemotaxis. * Components of the complement system that are affected by Bothrops venoms. Created with BioRender.com, accessed on 30 September 2022 by Joeliton S. Cavalcante.
Paper: Crosstalk of Inflammation and Coagulation in Bothrops Snakebite Envenoming: Endogenous Signaling Pathways and Pathophysiology. Joeliton S. Cavalcante, et al. Int J Mol Sci. 2023 Jul;24(14):11508. PMC10380640, F4
Pathway figure: Crosstalk of Inflammation and Coagulation in Bothrops Snakebite Envenoming: Endogenous Signaling Pathways and Pathophysiology
